Text mining of the figure suggests these Homo sapiens genes: ABCA1, APOE, LDLR

Caption: Astrocytes exposed to cocaine and Tat undergo several changes in cholesterol homeostasis. In astrocytes (left), intracellular levels of cholesterol are reduced following cocaine and Tat exposure. This diminishes activation of the LXR signaling pathway and therefore decreases expression of LXRβ target genes, ApoE and ABCa1. ApoE is a major carrier of cholesterol and forms a lipoprotein complex to export cholesterol out of the cell. ABCa1 transporters aid in lipidating and exporting these complexes into the extracellular compartment. In the presence of cocaine and Tat, there is a significant decrease in intracellular and extracellular ApoE and cellular ABCa1. In agreement with diminished intracellular cholesterol and reduced secreted ApoE, there is significantly less cholesterol released into the extracellular environment. In response to reduced cholesterol levels, SREBP2 is cleaved into is active form to stimulate cholesterol biosynthesis through the upregulation of target genes important for cholesterol synthesis including, HMCGR. Neurons (right) utilize cholesterol to maintain many functions including synaptic vesicle formation and maintenance of cell structure. To compensate for the diminished availability of astrocyte-derived cholesterol, neurons upregulated the expression of LDLR likely in an effort to bring in more lipidated ApoE particles. Deficits in cholesterol supply to neurons could have detrimental effects including loss of synaptic integrity, failed neurotransmission, and gradual cognitive decline. Key: Red arrows indicate decline, green arrows indicate increases, transparent symbols signify a reduction, dotted lines suggest upregulation. Abbreviations: LXRβ (Liver X Receptor Beta), ApoE (apolipoprotein E), ABCa1 (ATP-binding cassette transporter 1), SREBP2 (Sterol response element binding protein 2), HMGCR (3-Hydroxy-3- Methylglutaryl-CoA Reductase), LDLR (Low density lipoprotein receptor) and CYP46a1 (Cytochrome P450 Family 46), LXRE (LXR-response element), RXRγ (Retinoic acid receptor gamma).
Paper: Cocaine and HIV-1 Tat Disrupt Cholesterol Homeostasis in Astrocytes: Implications for HIV-Associated Neurocognitive Disorders in Cocaine User Patients. Bianca Cotto, et al. Glia. ;66(4):889-902. PMC5769965, F10
Pathway figure: Cocaine and HIV-1 Tat Disrupt Cholesterol Homeostasis in Astrocytes: Implications for HIV-Associated Neurocognitive Disorders in Cocaine User Patients
